Pathway figure: Nutrients provide substrates for O-GlcNAcylation via the HBP pathway
Paper: Decoding the regulatory code: O-GlcNAcylation in epithelial-mesenchymal transition (EMT). Shisheng Zhou, et al. J Biol Chem. 2026 Mar;302(3). PMC12969626, F1
Candidate Homo sapiens genes, from OCR of the figure and alias matching: NAGK, PGM3, UAP1, OGT, OGA

Caption: Nutrients provide substrates for O-GlcNAcylation via the HBP pathway. Three nutrients, Glucose, Glutamine, and Glucosamine, were synergistically taken up by GLUT and SLC from the extracellular milieu to the cytoplasm. While most glucose fuels glycolysis and glycogen synthesis, approximately 5% enters the HBP. Fructose-6-phosphate—a key intermediate derived from glucose catabolism—undergoes conversion to glucosamine-6-phosphate through a reaction catalyzed by glutamine fructose-6-phosphate amidotransferase, the rate-limiting enzyme in this pathway. Subsequently, glucosamine-6-phosphate is subject to acetylation and uridylation catalyzed by enzymes such as Glucosamine-phosphate N-acetyltransferase 1 and PGM3, ultimately leading to the formation of UDP-GlcNAc. UDP-GlcNAc is then used for N-linked and O-linked glycosylation. This metabolite serves as the essential donor substrate for protein serine/threonine sites’ O-GlcNAcylation, a dynamic post-translational modification cycle regulated by OGT (adds) and OGA (removes). Free GlcNAc can be efficiently recycled into HBP through the action of N-Acetylglucosamine Kinase. HBP, hexosamine biosynthetic pathway; OGA, O-GlcNAc hydrolase; OGT, O-GlcNAc transferase
